IMP biosynthesis via de novo pathway in Hydrogenovibrio crunogenus (strain DSM 25203 / XCL-2) (Thiomicrospira crunogena)

Class: Purine metabolism

Sub-pathway: 5-formamido-1-(5-phospho-D-ribosyl)imidazole-4-carboxamide from 5-amino-1-(5-phospho-D-ribosyl)imidazole-4-carboxamide (10-formyl THF route)
Step 1 of 1: Bifunctional purine biosynthesis protein PurH, gene purH (Tcr_0439), UniProt Q31II8, EC 2.1.2.3, 3.5.4.10
  (6R)-10-formyltetrahydrofolate + 5-amino-1-(5-phospho-beta-D-ribosyl)imidazole-4-carboxamide = 5-formamido-1-(5-phospho-D-ribosyl)imidazole-4-carboxamide + (6S)-5,6,7,8-tetrahydrofolate [RHEA:22192]
  IMP + H2O = 5-formamido-1-(5-phospho-D-ribosyl)imidazole-4-carboxamide [RHEA:18445]
  Evidence for the pathway: by sequence model

Sub-pathway: IMP from 5-formamido-1-(5-phospho-D-ribosyl)imidazole-4-carboxamide
Step 1 of 1: Bifunctional purine biosynthesis protein PurH, gene purH (Tcr_0439), UniProt Q31II8, EC 2.1.2.3, 3.5.4.10
  (6R)-10-formyltetrahydrofolate + 5-amino-1-(5-phospho-beta-D-ribosyl)imidazole-4-carboxamide = 5-formamido-1-(5-phospho-D-ribosyl)imidazole-4-carboxamide + (6S)-5,6,7,8-tetrahydrofolate [RHEA:22192]
  IMP + H2O = 5-formamido-1-(5-phospho-D-ribosyl)imidazole-4-carboxamide [RHEA:18445]
  Evidence for the pathway: by sequence model

Sub-pathway: N(2)-formyl-N(1)-(5-phospho-D-ribosyl)glycinamide from N(1)-(5-phospho-D-ribosyl)glycinamide (formate route)
Step 1 of 1: Formate-dependent phosphoribosylglycinamide formyltransferase, gene purT (Tcr_2132), UniProt Q31DQ3, EC 6.3.1.21
  N(1)-(5-phospho-beta-D-ribosyl)glycinamide + formate + ATP => N(2)-formyl-N(1)-(5-phospho-beta-D-ribosyl)glycinamide + ADP + phosphate + H(+) [RHEA:24829]
  Evidence for the pathway: by sequence model

Sub-pathway: 5-amino-1-(5-phospho-D-ribosyl)imidazole from N(2)-formyl-N(1)-(5-phospho-D-ribosyl)glycinamide
Step 2 of 2: Phosphoribosylformylglycinamidine cyclo-ligase, gene purM (Tcr_1046), UniProt Q31GT2, EC 6.3.3.1
  2-formamido-N(1)-(5-O-phospho-beta-D-ribosyl)acetamidine + ATP = 5-amino-1-(5-phospho-beta-D-ribosyl)imidazole + ADP + phosphate + H(+) [RHEA:23032]
  Location: Cytoplasm
  Evidence for the pathway: by sequence model
